MNXR166219: enoyl-[acyl-carrier-protein] reductase (NADPH, Si-specific)

Reaction: a (2E)-enoyl-[ACP] + NADPH = a 2,3-saturated acyl-[ACP] + NADP(+)
Not balanced or not checked.
Compounds:
- a (2E)-enoyl-[ACP] (MNXM1091336; rheaG:9925)
- NADPH (MNXM738702; chebi:57783), C21H26N7O17P3, charge -4, SMILES NC(=O)C1=CN([C@@H]2O[C@H](COP(=O)([O-])OP(=O)([O-])OC[C@H]3O[C@@H](N4C=NC5=C4N=CN=C5N)[C@H](OP(=O)([O-])[O-])[C@@H]3O)[C@@H](O)[C@H]2O)C=CC1
- a 2,3-saturated acyl-[ACP] (MNXM1091337; rheaG:9926)
- NADP(+) (MNXM5; chebi:58349), C21H25N7O17P3, charge -3, SMILES NC(=O)C1=CC=C[N+]([C@@H]2O[C@H](COP(=O)([O-])OP(=O)([O-])OC[C@H]3O[C@@H](N4C=NC5=C4N=CN=C5N)[C@H](OP(=O)([O-])[O-])[C@@H]3O)[C@@H](O)[C@H]2O)=C1
EC numbers: 1.3.1.10 (enoyl-[acyl-carrier-protein] reductase (NADPH, Si-specific)); 1.3.1.104 (enoyl-[acyl-carrier-protein] reductase); 1.3.1.39 (enoyl-[acyl-carrier-protein] reductase (NADPH, Re-specific))

The same reaction in each source database:
- Rhea 22564: a 2,3-saturated acyl-[ACP] + NADP(+) = a (2E)-enoyl-[ACP] + NADPH + H(+)
